Organism: Acetivibrio thermocellus (strain ATCC 27405 / DSM 1237 / JCM 9322 / NBRC 103400 / NCIMB 10682 / NRRL B-4536 / VPI 7372) (Clostridium thermocellum)

Sub-pathway: L-histidine from 5-phospho-alpha-D-ribose 1-diphosphate
Step 1 of 9: ATP phosphoribosyltransferase, gene hisG (Cthe_2881), UniProt A3DJF0, EC 2.4.2.17
  1-(5-phospho-beta-D-ribosyl)-ATP + diphosphate = 5-phospho-alpha-D-ribose 1-diphosphate + ATP [RHEA:18473]
  Location: Cytoplasm
  Evidence for the pathway: by sequence model
Step 1 of 9: ATP phosphoribosyltransferase regulatory subunit, gene hisZ (Cthe_2880), UniProt A3DJE9
  Location: Cytoplasm
  Function: Required for the first step of histidine biosynthesis. May allow the feedback regulation of ATP phosphoribosyltransferase activity by histidine.
  Evidence for the pathway: by sequence model
Step 4 of 9: 1-(5-phosphoribosyl)-5-[(5-phosphoribosylamino)methylideneamino] imidazole-4-carboxamide isomerase, gene hisA (Cthe_2887), UniProt A3DJF6, EC 5.3.1.16
  1-(5-phospho-beta-D-ribosyl)-5-[(5-phospho-beta-D-ribosylamino)methylideneamino]imidazole-4-carboxamide = 5-[(5-phospho-1-deoxy-D-ribulos-1-ylimino)methylamino]-1-(5-phospho-beta-D-ribosyl)imidazole-4-carboxamide [RHEA:15469]
  Location: Cytoplasm
  Evidence for the pathway: by sequence model
Step 5 of 9: Imidazole glycerol phosphate synthase subunit HisF, gene hisF (Cthe_2888), UniProt A3DJF7, EC 4.3.2.10
  5-[(5-phospho-1-deoxy-D-ribulos-1-ylimino)methylamino]-1-(5-phospho-beta-D-ribosyl)imidazole-4-carboxamide + L-glutamine = D-erythro-1-(imidazol-4-yl)glycerol 3-phosphate + 5-amino-1-(5-phospho-beta-D-ribosyl)imidazole-4-carboxamide + L-glutamate + H(+) [RHEA:24793]
  Location: Cytoplasm
  Function: IGPS catalyzes the conversion of PRFAR and glutamine to IGP, AICAR and glutamate. The HisF subunit catalyzes the cyclization activity that produces IGP and AICAR from PRFAR using the ammonia provided by the HisH subunit.
  Evidence for the pathway: by sequence model
Step 6 of 9: Imidazoleglycerol-phosphate dehydratase, gene hisB (Cthe_2884), UniProt A3DJF3, EC 4.2.1.19
  D-erythro-1-(imidazol-4-yl)glycerol 3-phosphate = 3-(imidazol-4-yl)-2-oxopropyl phosphate + H2O [RHEA:11040]
  Location: Cytoplasm
  Evidence for the pathway: by sequence model

Pathway: L-histidine biosynthesis (amino-acid biosynthesis) in Acetivibrio thermocellus (strain ATCC 27405 / DSM 1237 / JCM 9322 / NBRC 103400 / NCIMB 10682 / NRRL B-4536 / VPI 7372) (Clostridium thermocellum).
